MNXR118015: unknown reaction

Reaction: S-adenosyl-L-homocysteine + H(+) + a C34 botryococcenes = S-adenosyl-L-methionine + C33 botryococcene
Mass and charge balanced.
Compounds:
- S-adenosyl-L-homocysteine (MNXM1102167; chebi:57856), C14H20N6O5S, charge 0, SMILES NC1=NC=NC2=C1N=CN2[C@@H]1O[C@H](CSCC[C@H]([NH3+])C(=O)[O-])[C@@H](O)[C@H]1O
- H(+) (MNXM1; mnx:PROTON), H, charge 1, SMILES [H+]
- a C34 botryococcenes (MNXM97684; metacycM:C34-Botryococcenes), C34H58, charge 0, SMILES C=CC(C)(/C=C/C(C)CCC(C)C(=C)CCC(C)C(=C)C)CCC(C)/C(C)=C\CC(C)C(=C)C
- S-adenosyl-L-methionine (MNXM1363767; chebi:59789), C15H23N6O5S, charge 1, SMILES C[S+](CC[C@H]([NH3+])C(=O)[O-])C[C@H]1O[C@@H](N2C=NC3=C2N=CN=C3N)[C@H](O)[C@@H]1O
- C33 botryococcene (MNXM97457; metacycM:CPD-14289), C33H56, charge 0, SMILES C=CC(C)(/C=C/C(C)CCC(C)C(=C)CCC(C)C(=C)C)CC/C=C(\C)CCC(C)C(=C)C

The same reaction in each source database:
- MetaCyc RXN-13311 (unknown reaction): S-adenosyl-L-methionine + C33 botryococcene => a C34 botryococcenes + S-adenosyl-L-homocysteine + H+
- ModelSEED rxn23572 (unknown reaction; RXN-13311.c): S-Adenosyl-L-methionine + C33 botryococcene = S-Adenosyl-homocysteine + H+ + C34-Botryococcenes
